A tailoring enzyme of natural product biosynthesis.

Organism: Amycolatopsis orientalis HCCB10007 (ATCC43491)
Cluster: vancomycin (MIBiG BGC0000455)
The enzyme accepts the vancomycin and teicoplanin aglycone as substrate. Therefore, the SMARTS was reduced to the maximum common substructure of both glycopeptide precursors. The true substrate specificity might still be broader.

Reaction 1: glycosylation. Transfers glucose onto hpg4 in the vancomycin and teicoplanin aglycone.
  N[C@H]1C(=O)N[C@@H]2Cc3ccc(c(Cl)c3)Oc3cc4cc(c3O)Oc3ccc(cc3Cl)[C@@H](O)[C@@H]3NC(=O)[C@H](NC(=O)[C@@H]4NC(=O)[C@@H](NC2=O)c2cc(O)cc(c2)Oc2cc1ccc2O)c1ccc(O)c(c1)-c1c(O)cc(O)cc1[C@@H](C(=O)O)NC3=O => N[C@H]1C(=O)N[C@@H]2Cc3ccc(c(Cl)c3)Oc3cc4cc(c3O[C@H]3O[C@H](CO)[C@@H](O)[C@H](O)[C@H]3F)Oc3ccc(cc3Cl)[C@@H](O)[C@@H]3NC(=O)[C@H](NC(=O)[C@@H]4NC(=O)[C@@H](NC2=O)c2cc(O)cc(c2)Oc2cc1ccc2O)c1ccc(O)c(c1)-c1c(O)cc(O)cc1[C@@H](C(=O)O)NC3=O (Reaction with UDP-2-fluoro-glucose and vancomycin intermediate as substrates.) [intermediate]
  reaction SMARTS: [#8:1]-[#6:2]1:[#6:52]2:[#6:53]:[#6:54]3:[#6:55]:[#6:3]:1-[#8:4]-[#6:5]1:[#6:70]:[#6:69]:[#6:9](-[#6@@:10](/[#8:68])-[#6@@:11]4-[#7:67]-[#6:65](=[#8:66])-[#6@:34](-[#7:35]-[#6:36](=[#8:64])\[#6@@:37]-3-[#7:38]-[#6:39](=[#8:63])\[#6@@:40]-[#7:41]-[#6:42](\[#6@:44](-[#7:58]-[#6:59](-[#6:61]/[#7:62])=[#8:60])-[#6:45]-[#6:46]3:[#6:57]:[#6:56]:[#6:50](-[#8:51]-2):[#6:48](-[Cl:49]):[#6:47]:3)=[#8:43])/[#6:29]2:[#6:30]:[#6:31]:[#6:32](-[#8:33]):[#6:27](:[#6:28]:2)-[#6:20]2:[#6:21](-[#8:26]):[#6:22]:[#6:23](-[#8:25]):[#6:24]:[#6:19]:2-[#6@@:15](/[#6:16](-[#8:18])=[#8:17])-[#7:14]-[#6:12]/4=[#8:13]):[#6:8]:[#6:6]:1-[Cl:7]>>[#6:2]1(-[#8]/[#6@@]2-[#6@@](-[#6@@](\[#8])-[#6@@](-[#6@](-[#8]-2)\[#6]-[#8])/[#8])/[F]):[#6:52]2:[#6:53]:[#6:54]3:[#6:55]:[#6:3]:1-[#8:4]-[#6:5]1:[#6:70]:[#6:69]:[#6:9](-[#6@@:10](/[#8:68])-[#6@@:11]4-[#7:67]-[#6:65](=[#8:66])-[#6@:34](-[#7:35]-[#6:36](=[#8:64])\[#6@@:37]-3-[#7:38]-[#6:39](=[#8:63])\[#6@@:40]-[#7:41]-[#6:42](\[#6@:44](-[#7:58]-[#6:59](-[#6:61]/[#7:62])=[#8:60])-[#6:45]-[#6:46]3:[#6:57]:[#6:56]:[#6:50](-[#8:51]-2):[#6:48](-[Cl:49]):[#6:47]:3)=[#8:43])/[#6:29]2:[#6:30]:[#6:31]:[#6:32](-[#8:33]):[#6:27](:[#6:28]:2)-[#6:20]2:[#6:21](-[#8:26]):[#6:22]:[#6:23](-[#8:25]):[#6:24]:[#6:19]:2-[#6@@:15](/[#6:16](-[#8:18])=[#8:17])-[#7:14]-[#6:12]/4=[#8:13]):[#6:8]:[#6:6]:1-[Cl:7]
  evidence: In vitro assay; doi:10.1016/S1074-5521(02)00270-3
Reaction 2: glycosylation. Transfers glucose onto hpg4 in the vancomycin and teicoplanin aglycone.
  N[C@H]1C(=O)N[C@@H]2Cc3ccc(c(Cl)c3)Oc3cc4cc(c3O)Oc3ccc(cc3Cl)[C@@H](O)[C@@H]3NC(=O)[C@H](NC(=O)[C@@H]4NC(=O)[C@@H](NC2=O)c2cc(O)cc(c2)Oc2cc1ccc2O)c1ccc(O)c(c1)-c1c(O)cc(O)cc1[C@@H](C(=O)O)NC3=O => [N-]=[N+]=NC[C@H]1O[C@H](Oc2c3cc4cc2Oc2ccc(cc2Cl)[C@@H](O)[C@@H]2NC(=O)[C@H](NC(=O)[C@@H]4NC(=O)[C@H]4NC(=O)[C@@H](Cc5ccc(c(Cl)c5)O3)NC(=O)[C@H](N)c3ccc(O)c(c3)Oc3cc(O)cc4c3)c3ccc(O)c(c3)-c3c(O)cc(O)cc3[C@@H](C(=O)O)NC2=O)[C@H](O)[C@@H](O)[C@@H]1O (Reaction with UDP-6-azido-glucose and vancomycin intermediate as substrates.) [intermediate]
  reaction SMARTS: [#8:1]-[#6:2]1:[#6:52]2:[#6:53]:[#6:54]3:[#6:55]:[#6:3]:1-[#8:4]-[#6:5]1:[#6:70]:[#6:69]:[#6:9](-[#6@@:10](/[#8:68])-[#6@@:11]4-[#7:67]-[#6:65](=[#8:66])-[#6@:34](-[#7:35]-[#6:36](=[#8:64])\[#6@@:37]-3-[#7:38]-[#6:39](=[#8:63])\[#6@@:40]-[#7:41]-[#6:42](\[#6@:44](-[#7:58]-[#6:59](-[#6:61]/[#7:62])=[#8:60])-[#6:45]-[#6:46]3:[#6:57]:[#6:56]:[#6:50](-[#8:51]-2):[#6:48](-[Cl:49]):[#6:47]:3)=[#8:43])/[#6:29]2:[#6:30]:[#6:31]:[#6:32](-[#8:33]):[#6:27](:[#6:28]:2)-[#6:20]2:[#6:21](-[#8:26]):[#6:22]:[#6:23](-[#8:25]):[#6:24]:[#6:19]:2-[#6@@:15](/[#6:16](-[#8:18])=[#8:17])-[#7:14]-[#6:12]/4=[#8:13]):[#6:8]:[#6:6]:1-[Cl:7]>>[#6:2]1(-[#8]\[#6@@]2-[#6@](\[#8])-[#6@@](/[#8])-[#6@](\[#8])-[#6@@](/[#6]-[#7]=[#7;+]=[#7;-])-[#8]-2):[#6:52]2:[#6:53]:[#6:54]3:[#6:55]:[#6:3]:1-[#8:4]-[#6:5]1:[#6:70]:[#6:69]:[#6:9](-[#6@@:10](/[#8:68])-[#6@@:11]4-[#7:67]-[#6:65](=[#8:66])-[#6@:34](-[#7:35]-[#6:36](=[#8:64])\[#6@@:37]-3-[#7:38]-[#6:39](=[#8:63])\[#6@@:40]-[#7:41]-[#6:42](\[#6@:44](-[#7:58]-[#6:59](-[#6:61]/[#7:62])=[#8:60])-[#6:45]-[#6:46]3:[#6:57]:[#6:56]:[#6:50](-[#8:51]-2):[#6:48](-[Cl:49]):[#6:47]:3)=[#8:43])/[#6:29]2:[#6:30]:[#6:31]:[#6:32](-[#8:33]):[#6:27](:[#6:28]:2)-[#6:20]2:[#6:21](-[#8:26]):[#6:22]:[#6:23](-[#8:25]):[#6:24]:[#6:19]:2-[#6@@:15](/[#6:16](-[#8:18])=[#8:17])-[#7:14]-[#6:12]/4=[#8:13]):[#6:8]:[#6:6]:1-[Cl:7]
  evidence: In vitro assay; doi:10.1016/S1074-5521(02)00270-3
Reaction 3: glycosylation. Transfers glucose onto hpg4 in the vancomycin and teicoplanin aglycone.
  N[C@H]1C(=O)N[C@@H]2Cc3ccc(c(Cl)c3)Oc3cc4cc(c3O)Oc3ccc(cc3Cl)[C@@H](O)[C@@H]3NC(=O)[C@H](NC(=O)[C@@H]4NC(=O)[C@@H](NC2=O)c2cc(O)cc(c2)Oc2cc1ccc2O)c1ccc(O)c(c1)-c1c(O)cc(O)cc1[C@@H](C(=O)O)NC3=O => [N-]=[N+]=N[C@H]1[C@@H](Oc2c3cc4cc2Oc2ccc(cc2Cl)[C@@H](O)[C@@H]2NC(=O)[C@H](NC(=O)[C@@H]4NC(=O)[C@H]4NC(=O)[C@@H](Cc5ccc(c(Cl)c5)O3)NC(=O)[C@H](N)c3ccc(O)c(c3)Oc3cc(O)cc4c3)c3ccc(O)c(c3)-c3c(O)cc(O)cc3[C@@H](C(=O)O)NC2=O)O[C@H](CO)[C@@H](O)[C@@H]1O (Reaction with UDP-2-azido-glucose and vancomycin intermediate as substrates.) [intermediate]
  reaction SMARTS: [#8:1]-[#6:2]1:[#6:52]2:[#6:53]:[#6:54]3:[#6:55]:[#6:3]:1-[#8:4]-[#6:5]1:[#6:70]:[#6:69]:[#6:9](-[#6@@:10](/[#8:68])-[#6@@:11]4-[#7:67]-[#6:65](=[#8:66])-[#6@:34](-[#7:35]-[#6:36](=[#8:64])\[#6@@:37]-3-[#7:38]-[#6:39](=[#8:63])\[#6@@:40]-[#7:41]-[#6:42](\[#6@:44](-[#7:58]-[#6:59](-[#6:61]/[#7:62])=[#8:60])-[#6:45]-[#6:46]3:[#6:57]:[#6:56]:[#6:50](-[#8:51]-2):[#6:48](-[Cl:49]):[#6:47]:3)=[#8:43])/[#6:29]2:[#6:30]:[#6:31]:[#6:32](-[#8:33]):[#6:27](:[#6:28]:2)-[#6:20]2:[#6:21](-[#8:26]):[#6:22]:[#6:23](-[#8:25]):[#6:24]:[#6:19]:2-[#6@@:15](/[#6:16](-[#8:18])=[#8:17])-[#7:14]-[#6:12]/4=[#8:13]):[#6:8]:[#6:6]:1-[Cl:7]>>[#6:2]1(-[#8]\[#6@@]2-[#6@@](-[#6@@](/[#8])-[#6@@](-[#6@](-[#8]-2)/[#6]-[#8])\[#8])\[#7]=[#7;+]=[#7;-]):[#6:52]2:[#6:53]:[#6:54]3:[#6:55]:[#6:3]:1-[#8:4]-[#6:5]1:[#6:70]:[#6:69]:[#6:9](-[#6@@:10](/[#8:68])-[#6@@:11]4-[#7:67]-[#6:65](=[#8:66])-[#6@:34](-[#7:35]-[#6:36](=[#8:64])\[#6@@:37]-3-[#7:38]-[#6:39](=[#8:63])\[#6@@:40]-[#7:41]-[#6:42](\[#6@:44](-[#7:58]-[#6:59](-[#6:61]/[#7:62])=[#8:60])-[#6:45]-[#6:46]3:[#6:57]:[#6:56]:[#6:50](-[#8:51]-2):[#6:48](-[Cl:49]):[#6:47]:3)=[#8:43])/[#6:29]2:[#6:30]:[#6:31]:[#6:32](-[#8:33]):[#6:27](:[#6:28]:2)-[#6:20]2:[#6:21](-[#8:26]):[#6:22]:[#6:23](-[#8:25]):[#6:24]:[#6:19]:2-[#6@@:15](/[#6:16](-[#8:18])=[#8:17])-[#7:14]-[#6:12]/4=[#8:13]):[#6:8]:[#6:6]:1-[Cl:7]
  evidence: In vitro assay; doi:10.1016/S1074-5521(02)00270-3
Reaction 4: glycosylation. Transfers glucose onto hpg4 in the vancomycin and teicoplanin aglycone.
  N[C@H]1C(=O)N[C@@H]2Cc3ccc(c(Cl)c3)Oc3cc4cc(c3O)Oc3ccc(cc3Cl)[C@@H](O)[C@@H]3NC(=O)[C@H](NC(=O)[C@@H]4NC(=O)[C@@H](NC2=O)c2cc(O)cc(c2)Oc2cc1ccc2O)c1ccc(O)c(c1)-c1c(O)cc(O)cc1[C@@H](C(=O)O)NC3=O => C[C@H]1O[C@H](Oc2c3cc4cc2Oc2ccc(cc2Cl)[C@@H](O)[C@@H]2NC(=O)[C@H](NC(=O)[C@@H]4NC(=O)[C@H]4NC(=O)[C@@H](Cc5ccc(c(Cl)c5)O3)NC(=O)[C@H](N)c3ccc(O)c(c3)Oc3cc(O)cc4c3)c3ccc(O)c(c3)-c3c(O)cc(O)cc3[C@@H](C(=O)O)NC2=O)[C@H](O)[C@@H](O)[C@@H]1N (Reaction with TDP-4-amino-6-deoxy-glucose and vancomycin intermediate as substrates.) [intermediate]
  reaction SMARTS: [#8:1]-[#6:2]1:[#6:52]2:[#6:53]:[#6:54]3:[#6:55]:[#6:3]:1-[#8:4]-[#6:5]1:[#6:70]:[#6:69]:[#6:9](-[#6@@:10](/[#8:68])-[#6@@:11]4-[#7:67]-[#6:65](=[#8:66])-[#6@:34](-[#7:35]-[#6:36](=[#8:64])\[#6@@:37]-3-[#7:38]-[#6:39](=[#8:63])\[#6@@:40]-[#7:41]-[#6:42](\[#6@:44](-[#7:58]-[#6:59](-[#6:61]/[#7:62])=[#8:60])-[#6:45]-[#6:46]3:[#6:57]:[#6:56]:[#6:50](-[#8:51]-2):[#6:48](-[Cl:49]):[#6:47]:3)=[#8:43])/[#6:29]2:[#6:30]:[#6:31]:[#6:32](-[#8:33]):[#6:27](:[#6:28]:2)-[#6:20]2:[#6:21](-[#8:26]):[#6:22]:[#6:23](-[#8:25]):[#6:24]:[#6:19]:2-[#6@@:15](/[#6:16](-[#8:18])=[#8:17])-[#7:14]-[#6:12]/4=[#8:13]):[#6:8]:[#6:6]:1-[Cl:7]>>[#6:2]1(-[#8]\[#6@@]2-[#6@@](-[#6@@](/[#8])-[#6@@](-[#6@](-[#8]-2)/[#6])\[#7])\[#8]):[#6:52]2:[#6:53]:[#6:54]3:[#6:55]:[#6:3]:1-[#8:4]-[#6:5]1:[#6:70]:[#6:69]:[#6:9](-[#6@@:10](/[#8:68])-[#6@@:11]4-[#7:67]-[#6:65](=[#8:66])-[#6@:34](-[#7:35]-[#6:36](=[#8:64])\[#6@@:37]-3-[#7:38]-[#6:39](=[#8:63])\[#6@@:40]-[#7:41]-[#6:42](\[#6@:44](-[#7:58]-[#6:59](-[#6:61]/[#7:62])=[#8:60])-[#6:45]-[#6:46]3:[#6:57]:[#6:56]:[#6:50](-[#8:51]-2):[#6:48](-[Cl:49]):[#6:47]:3)=[#8:43])/[#6:29]2:[#6:30]:[#6:31]:[#6:32](-[#8:33]):[#6:27](:[#6:28]:2)-[#6:20]2:[#6:21](-[#8:26]):[#6:22]:[#6:23](-[#8:25]):[#6:24]:[#6:19]:2-[#6@@:15](/[#6:16](-[#8:18])=[#8:17])-[#7:14]-[#6:12]/4=[#8:13]):[#6:8]:[#6:6]:1-[Cl:7]
  evidence: In vitro assay; doi:10.1016/S1074-5521(02)00270-3
Reaction 5: glycosylation. Transfers glucose onto hpg4 in the vancomycin and teicoplanin aglycone.
  N[C@H]1C(=O)N[C@@H]2Cc3ccc(c(Cl)c3)Oc3cc4cc(c3O)Oc3ccc(cc3Cl)[C@@H](O)[C@@H]3NC(=O)[C@H](NC(=O)[C@@H]4NC(=O)[C@@H](NC2=O)c2cc(O)cc(c2)Oc2cc1ccc2O)c1ccc(O)c(c1)-c1c(O)cc(O)cc1[C@@H](C(=O)O)NC3=O => N[C@H]1C(=O)N[C@@H]2Cc3ccc(c(Cl)c3)Oc3cc4cc(c3O[C@H]3O[C@H](CCl)[C@@H](O)[C@H](O)[C@H]3O)Oc3ccc(cc3Cl)[C@@H](O)[C@@H]3NC(=O)[C@H](NC(=O)[C@@H]4NC(=O)[C@@H](NC2=O)c2cc(O)cc(c2)Oc2cc1ccc2O)c1ccc(O)c(c1)-c1c(O)cc(O)cc1[C@@H](C(=O)O)NC3=O (Reaction with UUDP-6-chloro-glucose and vancomycin intermediate as substrates.) [intermediate]
  reaction SMARTS: [#8:1]-[#6:2]1:[#6:52]2:[#6:53]:[#6:54]3:[#6:55]:[#6:3]:1-[#8:4]-[#6:5]1:[#6:70]:[#6:69]:[#6:9](-[#6@@:10](/[#8:68])-[#6@@:11]4-[#7:67]-[#6:65](=[#8:66])-[#6@:34](-[#7:35]-[#6:36](=[#8:64])\[#6@@:37]-3-[#7:38]-[#6:39](=[#8:63])\[#6@@:40]-[#7:41]-[#6:42](\[#6@:44](-[#7:58]-[#6:59](-[#6:61]/[#7:62])=[#8:60])-[#6:45]-[#6:46]3:[#6:57]:[#6:56]:[#6:50](-[#8:51]-2):[#6:48](-[Cl:49]):[#6:47]:3)=[#8:43])/[#6:29]2:[#6:30]:[#6:31]:[#6:32](-[#8:33]):[#6:27](:[#6:28]:2)-[#6:20]2:[#6:21](-[#8:26]):[#6:22]:[#6:23](-[#8:25]):[#6:24]:[#6:19]:2-[#6@@:15](/[#6:16](-[#8:18])=[#8:17])-[#7:14]-[#6:12]/4=[#8:13]):[#6:8]:[#6:6]:1-[Cl:7]>>[#6:2]1(-[#8]\[#6@@]2-[#6@](\[#8])-[#6@@](/[#8])-[#6@](\[#8])-[#6@@](/[#6]-[Cl])-[#8]-2):[#6:52]2:[#6:53]:[#6:54]3:[#6:55]:[#6:3]:1-[#8:4]-[#6:5]1:[#6:70]:[#6:69]:[#6:9](-[#6@@:10](/[#8:68])-[#6@@:11]4-[#7:67]-[#6:65](=[#8:66])-[#6@:34](-[#7:35]-[#6:36](=[#8:64])\[#6@@:37]-3-[#7:38]-[#6:39](=[#8:63])\[#6@@:40]-[#7:41]-[#6:42](\[#6@:44](-[#7:58]-[#6:59](-[#6:61]/[#7:62])=[#8:60])-[#6:45]-[#6:46]3:[#6:57]:[#6:56]:[#6:50](-[#8:51]-2):[#6:48](-[Cl:49]):[#6:47]:3)=[#8:43])/[#6:29]2:[#6:30]:[#6:31]:[#6:32](-[#8:33]):[#6:27](:[#6:28]:2)-[#6:20]2:[#6:21](-[#8:26]):[#6:22]:[#6:23](-[#8:25]):[#6:24]:[#6:19]:2-[#6@@:15](/[#6:16](-[#8:18])=[#8:17])-[#7:14]-[#6:12]/4=[#8:13]):[#6:8]:[#6:6]:1-[Cl:7]
  evidence: In vitro assay; doi:10.1016/S1074-5521(02)00270-3
Reaction 6: glycosylation. Transfers glucose onto hpg4 in the vancomycin and teicoplanin aglycone.
  N[C@H]1C(=O)N[C@@H]2Cc3ccc(c(Cl)c3)Oc3cc4cc(c3O)Oc3ccc(cc3Cl)[C@@H](O)[C@@H]3NC(=O)[C@H](NC(=O)[C@@H]4NC(=O)[C@@H](NC2=O)c2cc(O)cc(c2)Oc2cc1ccc2O)c1ccc(O)c(c1)-c1c(O)cc(O)cc1[C@@H](C(=O)O)NC3=O => N[C@H]1C(=O)N[C@@H]2Cc3ccc(c(Cl)c3)Oc3cc4cc(c3O[C@H]3O[C@H](CO)C[C@H](O)[C@H]3O)Oc3ccc(cc3Cl)[C@@H](O)[C@@H]3NC(=O)[C@H](NC(=O)[C@@H]4NC(=O)[C@@H](NC2=O)c2cc(O)cc(c2)Oc2cc1ccc2O)c1ccc(O)c(c1)-c1c(O)cc(O)cc1[C@@H](C(=O)O)NC3=O (Reaction with TDP-4-deoxy-glucose and vancomycin intermediate as substrates.) [intermediate]
  reaction SMARTS: [#8:1]-[#6:2]1:[#6:52]2:[#6:53]:[#6:54]3:[#6:55]:[#6:3]:1-[#8:4]-[#6:5]1:[#6:70]:[#6:69]:[#6:9](-[#6@@:10](/[#8:68])-[#6@@:11]4-[#7:67]-[#6:65](=[#8:66])-[#6@:34](-[#7:35]-[#6:36](=[#8:64])\[#6@@:37]-3-[#7:38]-[#6:39](=[#8:63])\[#6@@:40]-[#7:41]-[#6:42](\[#6@:44](-[#7:58]-[#6:59](-[#6:61]/[#7:62])=[#8:60])-[#6:45]-[#6:46]3:[#6:57]:[#6:56]:[#6:50](-[#8:51]-2):[#6:48](-[Cl:49]):[#6:47]:3)=[#8:43])/[#6:29]2:[#6:30]:[#6:31]:[#6:32](-[#8:33]):[#6:27](:[#6:28]:2)-[#6:20]2:[#6:21](-[#8:26]):[#6:22]:[#6:23](-[#8:25]):[#6:24]:[#6:19]:2-[#6@@:15](/[#6:16](-[#8:18])=[#8:17])-[#7:14]-[#6:12]/4=[#8:13]):[#6:8]:[#6:6]:1-[Cl:7]>>[#6:2]1(-[#8]\[#6@@]2-[#6@](\[#8])-[#6@@](/[#8])-[#6]-[#6@@](/[#6]-[#8])-[#8]-2):[#6:52]2:[#6:53]:[#6:54]3:[#6:55]:[#6:3]:1-[#8:4]-[#6:5]1:[#6:70]:[#6:69]:[#6:9](-[#6@@:10](/[#8:68])-[#6@@:11]4-[#7:67]-[#6:65](=[#8:66])-[#6@:34](-[#7:35]-[#6:36](=[#8:64])\[#6@@:37]-3-[#7:38]-[#6:39](=[#8:63])\[#6@@:40]-[#7:41]-[#6:42](\[#6@:44](-[#7:58]-[#6:59](-[#6:61]/[#7:62])=[#8:60])-[#6:45]-[#6:46]3:[#6:57]:[#6:56]:[#6:50](-[#8:51]-2):[#6:48](-[Cl:49]):[#6:47]:3)=[#8:43])/[#6:29]2:[#6:30]:[#6:31]:[#6:32](-[#8:33]):[#6:27](:[#6:28]:2)-[#6:20]2:[#6:21](-[#8:26]):[#6:22]:[#6:23](-[#8:25]):[#6:24]:[#6:19]:2-[#6@@:15](/[#6:16](-[#8:18])=[#8:17])-[#7:14]-[#6:12]/4=[#8:13]):[#6:8]:[#6:6]:1-[Cl:7]
  evidence: In vitro assay; doi:10.1016/S1074-5521(02)00270-3
Reaction 7: glycosylation. Transfers glucose onto hpg4 in the vancomycin and teicoplanin aglycone.
  N[C@H]1C(=O)N[C@@H]2Cc3ccc(c(Cl)c3)Oc3cc4cc(c3O)Oc3ccc(cc3Cl)[C@@H](O)[C@@H]3NC(=O)[C@H](NC(=O)[C@@H]4NC(=O)[C@@H](NC2=O)c2cc(O)cc(c2)Oc2cc1ccc2O)c1ccc(O)c(c1)-c1c(O)cc(O)cc1[C@@H](C(=O)O)NC3=O => N[C@H]1C(=O)N[C@@H]2Cc3ccc(c(Cl)c3)Oc3cc4cc(c3O[C@H]3O[C@H](CO)[C@@H](O)C[C@H]3O)Oc3ccc(cc3Cl)[C@@H](O)[C@@H]3NC(=O)[C@H](NC(=O)[C@@H]4NC(=O)[C@@H](NC2=O)c2cc(O)cc(c2)Oc2cc1ccc2O)c1ccc(O)c(c1)-c1c(O)cc(O)cc1[C@@H](C(=O)O)NC3=O (Reaction with TDP-3-deoxy-glucose and vancomycin intermediate as substrates.) [intermediate]
  reaction SMARTS: [#8:1]-[#6:2]1:[#6:52]2:[#6:53]:[#6:54]3:[#6:55]:[#6:3]:1-[#8:4]-[#6:5]1:[#6:70]:[#6:69]:[#6:9](-[#6@@:10](/[#8:68])-[#6@@:11]4-[#7:67]-[#6:65](=[#8:66])-[#6@:34](-[#7:35]-[#6:36](=[#8:64])\[#6@@:37]-3-[#7:38]-[#6:39](=[#8:63])\[#6@@:40]-[#7:41]-[#6:42](\[#6@:44](-[#7:58]-[#6:59](-[#6:61]/[#7:62])=[#8:60])-[#6:45]-[#6:46]3:[#6:57]:[#6:56]:[#6:50](-[#8:51]-2):[#6:48](-[Cl:49]):[#6:47]:3)=[#8:43])/[#6:29]2:[#6:30]:[#6:31]:[#6:32](-[#8:33]):[#6:27](:[#6:28]:2)-[#6:20]2:[#6:21](-[#8:26]):[#6:22]:[#6:23](-[#8:25]):[#6:24]:[#6:19]:2-[#6@@:15](/[#6:16](-[#8:18])=[#8:17])-[#7:14]-[#6:12]/4=[#8:13]):[#6:8]:[#6:6]:1-[Cl:7]>>[#6:2]1(-[#8]\[#6@@]2-[#6@](\[#8])-[#6]-[#6@](\[#8])-[#6@@](/[#6]-[#8])-[#8]-2):[#6:52]2:[#6:53]:[#6:54]3:[#6:55]:[#6:3]:1-[#8:4]-[#6:5]1:[#6:70]:[#6:69]:[#6:9](-[#6@@:10](/[#8:68])-[#6@@:11]4-[#7:67]-[#6:65](=[#8:66])-[#6@:34](-[#7:35]-[#6:36](=[#8:64])\[#6@@:37]-3-[#7:38]-[#6:39](=[#8:63])\[#6@@:40]-[#7:41]-[#6:42](\[#6@:44](-[#7:58]-[#6:59](-[#6:61]/[#7:62])=[#8:60])-[#6:45]-[#6:46]3:[#6:57]:[#6:56]:[#6:50](-[#8:51]-2):[#6:48](-[Cl:49]):[#6:47]:3)=[#8:43])/[#6:29]2:[#6:30]:[#6:31]:[#6:32](-[#8:33]):[#6:27](:[#6:28]:2)-[#6:20]2:[#6:21](-[#8:26]):[#6:22]:[#6:23](-[#8:25]):[#6:24]:[#6:19]:2-[#6@@:15](/[#6:16](-[#8:18])=[#8:17])-[#7:14]-[#6:12]/4=[#8:13]):[#6:8]:[#6:6]:1-[Cl:7]
  evidence: In vitro assay; doi:10.1016/S1074-5521(02)00270-3
Reaction 8: glycosylation. Transfers glucose onto hpg4 in the vancomycin and teicoplanin aglycone.
  N[C@H]1C(=O)N[C@@H]2Cc3ccc(c(Cl)c3)Oc3cc4cc(c3O)Oc3ccc(cc3Cl)[C@@H](O)[C@@H]3NC(=O)[C@H](NC(=O)[C@@H]4NC(=O)[C@@H](NC2=O)c2cc(O)cc(c2)Oc2cc1ccc2O)c1ccc(O)c(c1)-c1c(O)cc(O)cc1[C@@H](C(=O)O)NC3=O => N[C@H]1C(=O)N[C@@H]2Cc3ccc(c(Cl)c3)Oc3cc4cc(c3O[C@H]3C[C@@H](O)[C@H](O)[C@@H](CO)O3)Oc3ccc(cc3Cl)[C@@H](O)[C@@H]3NC(=O)[C@H](NC(=O)[C@@H]4NC(=O)[C@@H](NC2=O)c2cc(O)cc(c2)Oc2cc1ccc2O)c1ccc(O)c(c1)-c1c(O)cc(O)cc1[C@@H](C(=O)O)NC3=O (Reaction with TDP-2-deoxy-glucose and vancomycin intermediate as substrates.) [intermediate]
  reaction SMARTS: [#8:1]-[#6:2]1:[#6:52]2:[#6:53]:[#6:54]3:[#6:55]:[#6:3]:1-[#8:4]-[#6:5]1:[#6:70]:[#6:69]:[#6:9](-[#6@@:10](/[#8:68])-[#6@@:11]4-[#7:67]-[#6:65](=[#8:66])-[#6@:34](-[#7:35]-[#6:36](=[#8:64])\[#6@@:37]-3-[#7:38]-[#6:39](=[#8:63])\[#6@@:40]-[#7:41]-[#6:42](\[#6@:44](-[#7:58]-[#6:59](-[#6:61]/[#7:62])=[#8:60])-[#6:45]-[#6:46]3:[#6:57]:[#6:56]:[#6:50](-[#8:51]-2):[#6:48](-[Cl:49]):[#6:47]:3)=[#8:43])/[#6:29]2:[#6:30]:[#6:31]:[#6:32](-[#8:33]):[#6:27](:[#6:28]:2)-[#6:20]2:[#6:21](-[#8:26]):[#6:22]:[#6:23](-[#8:25]):[#6:24]:[#6:19]:2-[#6@@:15](/[#6:16](-[#8:18])=[#8:17])-[#7:14]-[#6:12]/4=[#8:13]):[#6:8]:[#6:6]:1-[Cl:7]>>[#6:2]1(-[#8]/[#6@@]2-[#8]-[#6@](\[#6]-[#8])-[#6@@](/[#8])-[#6@](\[#8])-[#6]-2):[#6:52]2:[#6:53]:[#6:54]3:[#6:55]:[#6:3]:1-[#8:4]-[#6:5]1:[#6:70]:[#6:69]:[#6:9](-[#6@@:10](/[#8:68])-[#6@@:11]4-[#7:67]-[#6:65](=[#8:66])-[#6@:34](-[#7:35]-[#6:36](=[#8:64])\[#6@@:37]-3-[#7:38]-[#6:39](=[#8:63])\[#6@@:40]-[#7:41]-[#6:42](\[#6@:44](-[#7:58]-[#6:59](-[#6:61]/[#7:62])=[#8:60])-[#6:45]-[#6:46]3:[#6:57]:[#6:56]:[#6:50](-[#8:51]-2):[#6:48](-[Cl:49]):[#6:47]:3)=[#8:43])/[#6:29]2:[#6:30]:[#6:31]:[#6:32](-[#8:33]):[#6:27](:[#6:28]:2)-[#6:20]2:[#6:21](-[#8:26]):[#6:22]:[#6:23](-[#8:25]):[#6:24]:[#6:19]:2-[#6@@:15](/[#6:16](-[#8:18])=[#8:17])-[#7:14]-[#6:12]/4=[#8:13]):[#6:8]:[#6:6]:1-[Cl:7]
  evidence: In vitro assay; doi:10.1016/S1074-5521(02)00270-3
Reaction 9: glycosylation. Transfers glucose onto hpg4 in the vancomycin and teicoplanin aglycone.
  N[C@H]1C(=O)N[C@@H]2Cc3ccc(c(Cl)c3)Oc3cc4cc(c3O)Oc3ccc(cc3Cl)[C@@H](O)[C@@H]3NC(=O)[C@H](NC(=O)[C@@H]4NC(=O)[C@@H](NC2=O)c2cc(O)cc(c2)Oc2cc1ccc2O)c1ccc(O)c(c1)-c1c(O)cc(O)cc1[C@@H](C(=O)O)NC3=O => N[C@H]1C(=O)N[C@@H]2Cc3ccc(c(Cl)c3)Oc3cc4cc(c3O[C@H]3O[C@H](CO)[C@@H](O)[C@H](O)[C@H]3O)Oc3ccc(cc3Cl)[C@@H](O)[C@@H]3NC(=O)[C@H](NC(=O)[C@@H]4NC(=O)[C@@H](NC2=O)c2cc(O)cc(c2)Oc2cc1ccc2O)c1ccc(O)c(c1)-c1c(O)cc(O)cc1[C@@H](C(=O)O)NC3=O (Reaction with TDP-glucose and vancomycin intermediate as substrates.) [intermediate]
  reaction SMARTS: [#8:1]-[#6:2]1:[#6:52]2:[#6:53]:[#6:54]3:[#6:55]:[#6:3]:1-[#8:4]-[#6:5]1:[#6:70]:[#6:69]:[#6:9](-[#6@@:10](/[#8:68])-[#6@@:11]4-[#7:67]-[#6:65](=[#8:66])-[#6@:34](-[#7:35]-[#6:36](=[#8:64])\[#6@@:37]-3-[#7:38]-[#6:39](=[#8:63])\[#6@@:40]-[#7:41]-[#6:42](\[#6@:44](-[#7:58]-[#6:59](-[#6:61]/[#7:62])=[#8:60])-[#6:45]-[#6:46]3:[#6:57]:[#6:56]:[#6:50](-[#8:51]-2):[#6:48](-[Cl:49]):[#6:47]:3)=[#8:43])/[#6:29]2:[#6:30]:[#6:31]:[#6:32](-[#8:33]):[#6:27](:[#6:28]:2)-[#6:20]2:[#6:21](-[#8:26]):[#6:22]:[#6:23](-[#8:25]):[#6:24]:[#6:19]:2-[#6@@:15](/[#6:16](-[#8:18])=[#8:17])-[#7:14]-[#6:12]/4=[#8:13]):[#6:8]:[#6:6]:1-[Cl:7]>>[#6:2]1(-[#8]/[#6@]2-[#8]-[#6@](\[#6]-[#8])-[#6@@](/[#8])-[#6@](\[#8])-[#6@]-2/[#8]):[#6:52]2:[#6:53]:[#6:54]3:[#6:55]:[#6:3]:1-[#8:4]-[#6:5]1:[#6:70]:[#6:69]:[#6:9](-[#6@@:10](/[#8:68])-[#6@@:11]4-[#7:67]-[#6:65](=[#8:66])-[#6@:34](-[#7:35]-[#6:36](=[#8:64])\[#6@@:37]-3-[#7:38]-[#6:39](=[#8:63])\[#6@@:40]-[#7:41]-[#6:42](\[#6@:44](-[#7:58]-[#6:59](-[#6:61]/[#7:62])=[#8:60])-[#6:45]-[#6:46]3:[#6:57]:[#6:56]:[#6:50](-[#8:51]-2):[#6:48](-[Cl:49]):[#6:47]:3)=[#8:43])/[#6:29]2:[#6:30]:[#6:31]:[#6:32](-[#8:33]):[#6:27](:[#6:28]:2)-[#6:20]2:[#6:21](-[#8:26]):[#6:22]:[#6:23](-[#8:25]):[#6:24]:[#6:19]:2-[#6@@:15](/[#6:16](-[#8:18])=[#8:17])-[#7:14]-[#6:12]/4=[#8:13]):[#6:8]:[#6:6]:1-[Cl:7]
  evidence: In vitro assay; doi:10.1021/bi010050w, doi:10.1186/1471-2164-15-363, doi:10.1016/S1074-5521(02)00270-3
Reaction 10: glycosylation. Transfers glucose onto hpg4 in the vancomycin and teicoplanin aglycone.
  N[C@H]1C(=O)N[C@@H]2Cc3ccc(c(Cl)c3)Oc3cc4cc(c3O)Oc3ccc(cc3Cl)[C@@H](O)[C@@H]3NC(=O)[C@H](NC(=O)[C@@H]4NC(=O)[C@@H](NC2=O)c2cc(O)cc(c2)Oc2cc1ccc2O)c1ccc(O)c(c1)-c1c(O)cc(O)cc1[C@@H](C(=O)O)NC3=O => N[C@@H]1[C@@H](O)[C@@H](Oc2c3cc4cc2Oc2ccc(cc2Cl)[C@@H](O)[C@@H]2NC(=O)[C@H](NC(=O)[C@@H]4NC(=O)[C@H]4NC(=O)[C@@H](Cc5ccc(c(Cl)c5)O3)NC(=O)[C@H](N)c3ccc(O)c(c3)Oc3cc(O)cc4c3)c3ccc(O)c(c3)-c3c(O)cc(O)cc3[C@@H](C(=O)O)NC2=O)O[C@H](CO)[C@H]1O (Reaction with TDP-3-amino-glucose and vancomycin intermediate as substrates.) [intermediate]
  reaction SMARTS: [#8:1]-[#6:2]1:[#6:52]2:[#6:53]:[#6:54]3:[#6:55]:[#6:3]:1-[#8:4]-[#6:5]1:[#6:70]:[#6:69]:[#6:9](-[#6@@:10](/[#8:68])-[#6@@:11]4-[#7:67]-[#6:65](=[#8:66])-[#6@:34](-[#7:35]-[#6:36](=[#8:64])\[#6@@:37]-3-[#7:38]-[#6:39](=[#8:63])\[#6@@:40]-[#7:41]-[#6:42](\[#6@:44](-[#7:58]-[#6:59](-[#6:61]/[#7:62])=[#8:60])-[#6:45]-[#6:46]3:[#6:57]:[#6:56]:[#6:50](-[#8:51]-2):[#6:48](-[Cl:49]):[#6:47]:3)=[#8:43])/[#6:29]2:[#6:30]:[#6:31]:[#6:32](-[#8:33]):[#6:27](:[#6:28]:2)-[#6:20]2:[#6:21](-[#8:26]):[#6:22]:[#6:23](-[#8:25]):[#6:24]:[#6:19]:2-[#6@@:15](/[#6:16](-[#8:18])=[#8:17])-[#7:14]-[#6:12]/4=[#8:13]):[#6:8]:[#6:6]:1-[Cl:7]>>[#6:2]1(-[#8]\[#6@@]2-[#6@](\[#8])-[#6@@](/[#7])-[#6@](\[#8])-[#6@@](/[#6]-[#8])-[#8]-2):[#6:52]2:[#6:53]:[#6:54]3:[#6:55]:[#6:3]:1-[#8:4]-[#6:5]1:[#6:70]:[#6:69]:[#6:9](-[#6@@:10](/[#8:68])-[#6@@:11]4-[#7:67]-[#6:65](=[#8:66])-[#6@:34](-[#7:35]-[#6:36](=[#8:64])\[#6@@:37]-3-[#7:38]-[#6:39](=[#8:63])\[#6@@:40]-[#7:41]-[#6:42](\[#6@:44](-[#7:58]-[#6:59](-[#6:61]/[#7:62])=[#8:60])-[#6:45]-[#6:46]3:[#6:57]:[#6:56]:[#6:50](-[#8:51]-2):[#6:48](-[Cl:49]):[#6:47]:3)=[#8:43])/[#6:29]2:[#6:30]:[#6:31]:[#6:32](-[#8:33]):[#6:27](:[#6:28]:2)-[#6:20]2:[#6:21](-[#8:26]):[#6:22]:[#6:23](-[#8:25]):[#6:24]:[#6:19]:2-[#6@@:15](/[#6:16](-[#8:18])=[#8:17])-[#7:14]-[#6:12]/4=[#8:13]):[#6:8]:[#6:6]:1-[Cl:7]
  evidence: In vitro assay; doi:10.1016/S1074-5521(02)00270-3
Reaction 11: glycosylation. Transfers glucose onto hpg4 in the vancomycin and teicoplanin aglycone.
  N[C@H]1C(=O)N[C@@H]2Cc3ccc(c(Cl)c3)Oc3cc4cc(c3O)Oc3ccc(cc3Cl)[C@@H](O)[C@@H]3NC(=O)[C@H](NC(=O)[C@@H]4NC(=O)[C@@H](NC2=O)c2cc(O)cc(c2)Oc2cc1ccc2O)c1ccc(O)c(c1)-c1c(O)cc(O)cc1[C@@H](C(=O)O)NC3=O => N[C@H]1[C@@H](Oc2c3cc4cc2Oc2ccc(cc2Cl)[C@@H](O)[C@@H]2NC(=O)[C@H](NC(=O)[C@@H]4NC(=O)[C@H]4NC(=O)[C@@H](Cc5ccc(c(Cl)c5)O3)NC(=O)[C@H](N)c3ccc(O)c(c3)Oc3cc(O)cc4c3)c3ccc(O)c(c3)-c3c(O)cc(O)cc3[C@@H](C(=O)O)NC2=O)O[C@H](CO)[C@@H](O)[C@@H]1O (Reaction with UDP-2-amino-glucose and vancomycin intermediate as substrates.) [intermediate]
  reaction SMARTS: [#8:1]-[#6:2]1:[#6:52]2:[#6:53]:[#6:54]3:[#6:55]:[#6:3]:1-[#8:4]-[#6:5]1:[#6:70]:[#6:69]:[#6:9](-[#6@@:10](/[#8:68])-[#6@@:11]4-[#7:67]-[#6:65](=[#8:66])-[#6@:34](-[#7:35]-[#6:36](=[#8:64])\[#6@@:37]-3-[#7:38]-[#6:39](=[#8:63])\[#6@@:40]-[#7:41]-[#6:42](\[#6@:44](-[#7:58]-[#6:59](-[#6:61]/[#7:62])=[#8:60])-[#6:45]-[#6:46]3:[#6:57]:[#6:56]:[#6:50](-[#8:51]-2):[#6:48](-[Cl:49]):[#6:47]:3)=[#8:43])/[#6:29]2:[#6:30]:[#6:31]:[#6:32](-[#8:33]):[#6:27](:[#6:28]:2)-[#6:20]2:[#6:21](-[#8:26]):[#6:22]:[#6:23](-[#8:25]):[#6:24]:[#6:19]:2-[#6@@:15](/[#6:16](-[#8:18])=[#8:17])-[#7:14]-[#6:12]/4=[#8:13]):[#6:8]:[#6:6]:1-[Cl:7]>>[#6:2]1(-[#8]/[#6@]2-[#8]-[#6@](\[#6]-[#8])-[#6@@](/[#8])-[#6@](\[#8])-[#6@]-2/[#7]):[#6:52]2:[#6:53]:[#6:54]3:[#6:55]:[#6:3]:1-[#8:4]-[#6:5]1:[#6:70]:[#6:69]:[#6:9](-[#6@@:10](/[#8:68])-[#6@@:11]4-[#7:67]-[#6:65](=[#8:66])-[#6@:34](-[#7:35]-[#6:36](=[#8:64])\[#6@@:37]-3-[#7:38]-[#6:39](=[#8:63])\[#6@@:40]-[#7:41]-[#6:42](\[#6@:44](-[#7:58]-[#6:59](-[#6:61]/[#7:62])=[#8:60])-[#6:45]-[#6:46]3:[#6:57]:[#6:56]:[#6:50](-[#8:51]-2):[#6:48](-[Cl:49]):[#6:47]:3)=[#8:43])/[#6:29]2:[#6:30]:[#6:31]:[#6:32](-[#8:33]):[#6:27](:[#6:28]:2)-[#6:20]2:[#6:21](-[#8:26]):[#6:22]:[#6:23](-[#8:25]):[#6:24]:[#6:19]:2-[#6@@:15](/[#6:16](-[#8:18])=[#8:17])-[#7:14]-[#6:12]/4=[#8:13]):[#6:8]:[#6:6]:1-[Cl:7]
  evidence: In vitro assay; doi:10.1016/S1074-5521(02)00270-3
Reaction 12: glycosylation. Transfers glucose onto hpg4 in the vancomycin and teicoplanin aglycone.
  N[C@H]1C(=O)N[C@@H]2Cc3ccc(c(Cl)c3)Oc3cc4cc(c3O)Oc3ccc(cc3Cl)[C@@H](O)[C@@H]3NC(=O)[C@H](NC(=O)[C@@H]4NC(=O)[C@@H](NC2=O)c2cc(O)cc(c2)Oc2cc1ccc2O)c1ccc(O)c(c1)-c1c(O)cc(O)cc1[C@@H](C(=O)O)NC3=O => N[C@H]1C(=O)N[C@@H]2Cc3ccc(c(Cl)c3)Oc3cc4cc(c3O[C@H]3OC[C@@H](O)[C@H](O)[C@H]3O)Oc3ccc(cc3Cl)[C@@H](O)[C@@H]3NC(=O)[C@H](NC(=O)[C@@H]4NC(=O)[C@@H](NC2=O)c2cc(O)cc(c2)Oc2cc1ccc2O)c1ccc(O)c(c1)-c1c(O)cc(O)cc1[C@@H](C(=O)O)NC3=O (Reaction with UDP-xylose and vancomycin intermediate as substrates.) [intermediate]
  reaction SMARTS: [#8:1]-[#6:2]1:[#6:52]2:[#6:53]:[#6:54]3:[#6:55]:[#6:3]:1-[#8:4]-[#6:5]1:[#6:70]:[#6:69]:[#6:9](-[#6@@:10](/[#8:68])-[#6@@:11]4-[#7:67]-[#6:65](=[#8:66])-[#6@:34](-[#7:35]-[#6:36](=[#8:64])\[#6@@:37]-3-[#7:38]-[#6:39](=[#8:63])\[#6@@:40]-[#7:41]-[#6:42](\[#6@:44](-[#7:58]-[#6:59](-[#6:61]/[#7:62])=[#8:60])-[#6:45]-[#6:46]3:[#6:57]:[#6:56]:[#6:50](-[#8:51]-2):[#6:48](-[Cl:49]):[#6:47]:3)=[#8:43])/[#6:29]2:[#6:30]:[#6:31]:[#6:32](-[#8:33]):[#6:27](:[#6:28]:2)-[#6:20]2:[#6:21](-[#8:26]):[#6:22]:[#6:23](-[#8:25]):[#6:24]:[#6:19]:2-[#6@@:15](/[#6:16](-[#8:18])=[#8:17])-[#7:14]-[#6:12]/4=[#8:13]):[#6:8]:[#6:6]:1-[Cl:7]>>[#6:2]1(-[#8]/[#6@@]2-[#6@](/[#8])-[#6@@](\[#8])-[#6@](/[#8])-[#6]-[#8]-2):[#6:52]2:[#6:53]:[#6:54]3:[#6:55]:[#6:3]:1-[#8:4]-[#6:5]1:[#6:70]:[#6:69]:[#6:9](-[#6@@:10](/[#8:68])-[#6@@:11]4-[#7:67]-[#6:65](=[#8:66])-[#6@:34](-[#7:35]-[#6:36](=[#8:64])\[#6@@:37]-3-[#7:38]-[#6:39](=[#8:63])\[#6@@:40]-[#7:41]-[#6:42](\[#6@:44](-[#7:58]-[#6:59](-[#6:61]/[#7:62])=[#8:60])-[#6:45]-[#6:46]3:[#6:57]:[#6:56]:[#6:50](-[#8:51]-2):[#6:48](-[Cl:49]):[#6:47]:3)=[#8:43])/[#6:29]2:[#6:30]:[#6:31]:[#6:32](-[#8:33]):[#6:27](:[#6:28]:2)-[#6:20]2:[#6:21](-[#8:26]):[#6:22]:[#6:23](-[#8:25]):[#6:24]:[#6:19]:2-[#6@@:15](/[#6:16](-[#8:18])=[#8:17])-[#7:14]-[#6:12]/4=[#8:13]):[#6:8]:[#6:6]:1-[Cl:7]
  evidence: In vitro assay; doi:10.1016/S1074-5521(02)00270-3
Reaction 13: glycosylation. Transfers glucose onto hpg4 in the vancomycin and teicoplanin aglycone.
  N[C@H]1C(=O)N[C@@H]2Cc3ccc(c(Cl)c3)Oc3cc4cc(c3O)Oc3ccc(cc3Cl)[C@@H](O)[C@@H]3NC(=O)[C@H](NC(=O)[C@@H]4NC(=O)[C@@H](NC2=O)c2cc(O)cc(c2)Oc2cc1ccc2O)c1ccc(O)c(c1)-c1c(O)cc(O)cc1[C@@H](C(=O)O)NC3=O => C[C@H]1O[C@H](Oc2c3cc4cc2Oc2ccc(cc2Cl)[C@@H](O)[C@@H]2NC(=O)[C@H](NC(=O)[C@@H]4NC(=O)[C@H]4NC(=O)[C@@H](Cc5ccc(c(Cl)c5)O3)NC(=O)[C@H](N)c3ccc(O)c(c3)Oc3cc(O)cc4c3)c3ccc(O)c(c3)-c3c(O)cc(O)cc3[C@@H](C(=O)O)NC2=O)[C@H](O)[C@@H](O)[C@@H]1O (Reaction with TDP-6-deoxy-glucose and vancomycin intermediate as substrates.) [intermediate]
  reaction SMARTS: [#8:1]-[#6:2]1:[#6:52]2:[#6:53]:[#6:54]3:[#6:55]:[#6:3]:1-[#8:4]-[#6:5]1:[#6:70]:[#6:69]:[#6:9](-[#6@@:10](/[#8:68])-[#6@@:11]4-[#7:67]-[#6:65](=[#8:66])-[#6@:34](-[#7:35]-[#6:36](=[#8:64])\[#6@@:37]-3-[#7:38]-[#6:39](=[#8:63])\[#6@@:40]-[#7:41]-[#6:42](\[#6@:44](-[#7:58]-[#6:59](-[#6:61]/[#7:62])=[#8:60])-[#6:45]-[#6:46]3:[#6:57]:[#6:56]:[#6:50](-[#8:51]-2):[#6:48](-[Cl:49]):[#6:47]:3)=[#8:43])/[#6:29]2:[#6:30]:[#6:31]:[#6:32](-[#8:33]):[#6:27](:[#6:28]:2)-[#6:20]2:[#6:21](-[#8:26]):[#6:22]:[#6:23](-[#8:25]):[#6:24]:[#6:19]:2-[#6@@:15](/[#6:16](-[#8:18])=[#8:17])-[#7:14]-[#6:12]/4=[#8:13]):[#6:8]:[#6:6]:1-[Cl:7]>>[#6:2]1(-[#8]\[#6@@]2-[#6@@](-[#6@@](/[#8])-[#6@@](-[#6@](-[#8]-2)/[#6])\[#8])\[#8]):[#6:52]2:[#6:53]:[#6:54]3:[#6:55]:[#6:3]:1-[#8:4]-[#6:5]1:[#6:70]:[#6:69]:[#6:9](-[#6@@:10](/[#8:68])-[#6@@:11]4-[#7:67]-[#6:65](=[#8:66])-[#6@:34](-[#7:35]-[#6:36](=[#8:64])\[#6@@:37]-3-[#7:38]-[#6:39](=[#8:63])\[#6@@:40]-[#7:41]-[#6:42](\[#6@:44](-[#7:58]-[#6:59](-[#6:61]/[#7:62])=[#8:60])-[#6:45]-[#6:46]3:[#6:57]:[#6:56]:[#6:50](-[#8:51]-2):[#6:48](-[Cl:49]):[#6:47]:3)=[#8:43])/[#6:29]2:[#6:30]:[#6:31]:[#6:32](-[#8:33]):[#6:27](:[#6:28]:2)-[#6:20]2:[#6:21](-[#8:26]):[#6:22]:[#6:23](-[#8:25]):[#6:24]:[#6:19]:2-[#6@@:15](/[#6:16](-[#8:18])=[#8:17])-[#7:14]-[#6:12]/4=[#8:13]):[#6:8]:[#6:6]:1-[Cl:7]
  evidence: In vitro assay; doi:10.1016/S1074-5521(02)00270-3
Reaction 14: glycosylation. Transfers glucose onto hpg4 in the vancomycin and teicoplanin aglycone.
  N[C@H]1C(=O)N[C@@H]2Cc3ccc(c(Cl)c3)Oc3cc4cc(c3O)Oc3ccc(cc3Cl)[C@@H](O)[C@@H]3NC(=O)[C@H](NC(=O)[C@@H]4NC(=O)[C@@H](NC2=O)c2cc(O)cc(c2)Oc2cc1ccc2O)c1ccc(O)c(c1)-c1c(O)cc(O)cc1[C@@H](C(=O)O)NC3=O => NC[C@H]1O[C@H](Oc2c3cc4cc2Oc2ccc(cc2Cl)[C@@H](O)[C@@H]2NC(=O)[C@H](NC(=O)[C@@H]4NC(=O)[C@H]4NC(=O)[C@@H](Cc5ccc(c(Cl)c5)O3)NC(=O)[C@H](N)c3ccc(O)c(c3)Oc3cc(O)cc4c3)c3ccc(O)c(c3)-c3c(O)cc(O)cc3[C@@H](C(=O)O)NC2=O)[C@H](O)[C@@H](O)[C@@H]1O (Reaction with UDP-6-amino-glucose and vancomycin intermediate as substrates.) [intermediate]
  reaction SMARTS: [#8:1]-[#6:2]1:[#6:52]2:[#6:53]:[#6:54]3:[#6:55]:[#6:3]:1-[#8:4]-[#6:5]1:[#6:70]:[#6:69]:[#6:9](-[#6@@:10](/[#8:68])-[#6@@:11]4-[#7:67]-[#6:65](=[#8:66])-[#6@:34](-[#7:35]-[#6:36](=[#8:64])\[#6@@:37]-3-[#7:38]-[#6:39](=[#8:63])\[#6@@:40]-[#7:41]-[#6:42](\[#6@:44](-[#7:58]-[#6:59](-[#6:61]/[#7:62])=[#8:60])-[#6:45]-[#6:46]3:[#6:57]:[#6:56]:[#6:50](-[#8:51]-2):[#6:48](-[Cl:49]):[#6:47]:3)=[#8:43])/[#6:29]2:[#6:30]:[#6:31]:[#6:32](-[#8:33]):[#6:27](:[#6:28]:2)-[#6:20]2:[#6:21](-[#8:26]):[#6:22]:[#6:23](-[#8:25]):[#6:24]:[#6:19]:2-[#6@@:15](/[#6:16](-[#8:18])=[#8:17])-[#7:14]-[#6:12]/4=[#8:13]):[#6:8]:[#6:6]:1-[Cl:7]>>[#6:2]1(-[#8]/[#6@@]2-[#6@@](-[#6@@](\[#8])-[#6@@](-[#6@](-[#8]-2)\[#6]-[#7])/[#8])/[#8]):[#6:52]2:[#6:53]:[#6:54]3:[#6:55]:[#6:3]:1-[#8:4]-[#6:5]1:[#6:70]:[#6:69]:[#6:9](-[#6@@:10](/[#8:68])-[#6@@:11]4-[#7:67]-[#6:65](=[#8:66])-[#6@:34](-[#7:35]-[#6:36](=[#8:64])\[#6@@:37]-3-[#7:38]-[#6:39](=[#8:63])\[#6@@:40]-[#7:41]-[#6:42](\[#6@:44](-[#7:58]-[#6:59](-[#6:61]/[#7:62])=[#8:60])-[#6:45]-[#6:46]3:[#6:57]:[#6:56]:[#6:50](-[#8:51]-2):[#6:48](-[Cl:49]):[#6:47]:3)=[#8:43])/[#6:29]2:[#6:30]:[#6:31]:[#6:32](-[#8:33]):[#6:27](:[#6:28]:2)-[#6:20]2:[#6:21](-[#8:26]):[#6:22]:[#6:23](-[#8:25]):[#6:24]:[#6:19]:2-[#6@@:15](/[#6:16](-[#8:18])=[#8:17])-[#7:14]-[#6:12]/4=[#8:13]):[#6:8]:[#6:6]:1-[Cl:7]
  evidence: In vitro assay; doi:10.1016/S1074-5521(02)00270-3
Reaction 15: glycosylation. Transfers glucose onto hpg4 in the vancomycin and teicoplanin aglycone.
  N[C@H]1C(=O)N[C@@H]2Cc3ccc(c(Cl)c3)Oc3cc4cc(c3O)Oc3ccc(cc3Cl)[C@@H](O)[C@@H]3NC(=O)[C@H](NC(=O)[C@@H]4NC(=O)[C@@H](NC2=O)c2cc(O)cc(c2)Oc2cc1ccc2O)c1ccc(O)c(c1)-c1c(O)cc(O)cc1[C@@H](C(=O)O)NC3=O => N[C@H]1[C@H](O)[C@@H](O)[C@@H](Oc2c3cc4cc2Oc2ccc(cc2Cl)[C@@H](O)[C@@H]2NC(=O)[C@H](NC(=O)[C@@H]4NC(=O)[C@H]4NC(=O)[C@@H](Cc5ccc(c(Cl)c5)O3)NC(=O)[C@H](N)c3ccc(O)c(c3)Oc3cc(O)cc4c3)c3ccc(O)c(c3)-c3c(O)cc(O)cc3[C@@H](C(=O)O)NC2=O)O[C@@H]1CO (Reaction with TDP-4-amino-glucose and vancomycin intermediate as substrates.) [intermediate]
  reaction SMARTS: [#8:1]-[#6:2]1:[#6:52]2:[#6:53]:[#6:54]3:[#6:55]:[#6:3]:1-[#8:4]-[#6:5]1:[#6:70]:[#6:69]:[#6:9](-[#6@@:10](/[#8:68])-[#6@@:11]4-[#7:67]-[#6:65](=[#8:66])-[#6@:34](-[#7:35]-[#6:36](=[#8:64])\[#6@@:37]-3-[#7:38]-[#6:39](=[#8:63])\[#6@@:40]-[#7:41]-[#6:42](\[#6@:44](-[#7:58]-[#6:59](-[#6:61]/[#7:62])=[#8:60])-[#6:45]-[#6:46]3:[#6:57]:[#6:56]:[#6:50](-[#8:51]-2):[#6:48](-[Cl:49]):[#6:47]:3)=[#8:43])/[#6:29]2:[#6:30]:[#6:31]:[#6:32](-[#8:33]):[#6:27](:[#6:28]:2)-[#6:20]2:[#6:21](-[#8:26]):[#6:22]:[#6:23](-[#8:25]):[#6:24]:[#6:19]:2-[#6@@:15](/[#6:16](-[#8:18])=[#8:17])-[#7:14]-[#6:12]/4=[#8:13]):[#6:8]:[#6:6]:1-[Cl:7]>>[#6:2]1(-[#8]\[#6@@]2-[#6@](\[#8])-[#6@@](/[#8])-[#6@](\[#7])-[#6@@](/[#6]-[#8])-[#8]-2):[#6:52]2:[#6:53]:[#6:54]3:[#6:55]:[#6:3]:1-[#8:4]-[#6:5]1:[#6:70]:[#6:69]:[#6:9](-[#6@@:10](/[#8:68])-[#6@@:11]4-[#7:67]-[#6:65](=[#8:66])-[#6@:34](-[#7:35]-[#6:36](=[#8:64])\[#6@@:37]-3-[#7:38]-[#6:39](=[#8:63])\[#6@@:40]-[#7:41]-[#6:42](\[#6@:44](-[#7:58]-[#6:59](-[#6:61]/[#7:62])=[#8:60])-[#6:45]-[#6:46]3:[#6:57]:[#6:56]:[#6:50](-[#8:51]-2):[#6:48](-[Cl:49]):[#6:47]:3)=[#8:43])/[#6:29]2:[#6:30]:[#6:31]:[#6:32](-[#8:33]):[#6:27](:[#6:28]:2)-[#6:20]2:[#6:21](-[#8:26]):[#6:22]:[#6:23](-[#8:25]):[#6:24]:[#6:19]:2-[#6@@:15](/[#6:16](-[#8:18])=[#8:17])-[#7:14]-[#6:12]/4=[#8:13]):[#6:8]:[#6:6]:1-[Cl:7]
  evidence: In vitro assay; doi:10.1016/S1074-5521(02)00270-3

References: doi:10.1186/1471-2164-15-363, doi:10.1021/bi010050w, doi:10.1016/S1074-5521(02)00270-3

The enzyme is GtfE, Glycosyltransferase (MITE MITE0000037; uniprot UPI00000BB433, genpept AEI58873.1).